Organism: Homo sapiens

Steps in order:

Step 1. GPX4-2 reduces 17(S)-Hp-DHA to 17(S)-HDHA
Inputs: 17(S)-Hp-DHA + 2 GSH
Outputs: 17(S)-HDHA + GSSG + H2O
Takes place in: cytosol
Enzyme or catalyst: GPX4-2, phospholipid-hydroperoxide glutathione peroxidase activity (EC 1.11.1.12)
Cytosolic phospholipid hydroperoxide glutathione peroxidase (GPX4 isoform 2, GPX4-2) (Yagi et al. 1996) is a likely candidate for the reduction of organic hydroperoxides such as 17(S)-hydroperoxy-docosahexaenoic acid (17(S)-Hp-DHA) to 17(S)-hydroxydocosahexaenoic acid (17(S)-HDHA) (Han et al. 2013) using glutathione (GSH) as an electron donor (Brigelius-Flohe & Maiorino 2013).
Where:
  17(S)-Hp-DHA = (4Z,7Z,10Z,13Z,15E,17S,19Z)-17-hydroperoxydocosahexaenoate
  GSH = glutathionate(1-)
  GSSG = glutathione disulfide(2-)
PMID: 24170573, 23201771, 8605014
Follows, from another pathway: ALOX15 oxidises DHA to 17(S)-Hp-DHA
Followed by: step 2, step 7

Step 2. ALOX5 oxidises 17(S)-HDHA to 7(S)-Hp-17(S)-HDHA
Inputs: 17(S)-HDHA + O2
Outputs: 7(S)-Hp-17(S)-HDHA
Takes place in: cytosol
Enzyme or catalyst: ALOX5(1-674), oxidoreductase activity, acting on single donors with incorporation of molecular oxygen (EC 1.13)
Lipoxygenase 5 (ALOX5) can oxidise 17(S)-hydroxydocosahexaenoic acid (17(S)-HDHA) into two hydroperoxy intermediates in human polymorphonuclear leukocytes (PMNs) (Serhan et al. 2002). The formation of 7(S)-hydroperoxy-17(S)-hydroxydocosahexaenoic acid (7(S)-Hp-17(S)-HDHA) is decribed here.
Where:
  7(S)-Hp-17(S)-HDHA = 7(S)-hydroperoxy-17(S)-hydroxydocosahexaenoic acid
PMID: 12391014
Followed by: step 6, step 3

Step 3. ALOX5 dehydrogenates 7(S)-Hp-17(S)-HDHA to 7S(8)-epoxy-17S-HDHA
Inputs: 7(S)-Hp-17(S)-HDHA + NADP+
Outputs: 7S(8)-epoxy-17(S)-HDHA + NADPH
Takes place in: cytosol
Enzyme or catalyst: ALOX5(1-674), oxidoreductase activity, acting on single donors with incorporation of molecular oxygen (EC 1.13)
5-lipoxygenase (ALOX5) possesses dual lipoxygenase activity (Shimizu et al. 1984). In polymorphonuclear (PMN) cells, ALOX5 can epoxygenate (via dehydration) 7(S)-hydroperoxy-17(S)-hydroxydocosahexaenoic acid (7(S)-Hp-17(S)-HDHA) to form 7S(8)-epoxy-17(S)-hydroxydocosahexaenoic acid (7S(8)-epoxy-17(S)-HDHA (Serhan et al. 2002).
Where:
  7S(8)-epoxy-17(S)-HDHA = 7S(8)-epoxy-17(S)-hydroxydocosahexaenoic acid
PMID: 12391014, 6322165
Followed by: step 4

Step 4. LTA4H:Zn2+ hydrolyses 7S(8)-epoxy-17(S)-HDHA to RvD1 or RvD2
Inputs: 7S(8)-epoxy-17(S)-HDHA + H2O
Outputs: RvD1, RvD2
Takes place in: cytosol
Enzyme or catalyst: LTA4H:Zn2+, epoxide hydrolase activity (EC 3.3.2.10)
Leukotriene A4 hydrolase (LTA4H) is a monomeric, soluble enzyme that uses a Zn2+ cofactor to catalyse the hydrolysis of the allylic epoxide leukotriene A4 (LTA4) (McGee & Fitzpatrick 1985). LTA4H can also catalyse the hydrolysis of 7S(8)-epoxy-17(S)-hydroxydocosahexaenoic acid (7S(8)-epoxy-17(S)-HDHA) to the trihydroxydocosahexaenoic acids 7(S), 8(R), 17(S)-triHDHA and 7(S), 16(R), 17(S)-triHDHA (RvD1 and RvD2 respectively) (Sun et al. 2007, Spite et al. 2009, Serhan et al. 2002). The D-resolvins are anti-inflammatory, pro-resolving, and non-phlogistic (that is, they mediate the clearance of leukocytes without eliciting an inflammatory response) (Serhan et al. 2008).
Where:
  RvD1, RvD2 = any of RvD1, RvD2
  RvD1 = resolvin D1(1-)
  RvD2 = resolvin D2(1-)
  LTA4H:Zn2+ = complex of LTA4H, Zn2+
PMID: 18437155, 12391014, 19865173, 17244615, 2995393
Followed by: step 5, step 11

Step 5. NAD(+) + resolvin D1 => 8-oxoresolvin D1 + H(+) + NADH
Inputs: RvD1 + NAD
Outputs: 17(S)-oxo-RvD1, 8-oxo-17(S)-RvD1 + NADH + H+
Takes place in: cytosol
Enzyme or catalyst: HPGD dimer, 15-hydroxyprostaglandin dehydrogenase (NAD+) activity (EC 1.1.1.141)
Cytosolic, dimeric 15-hydroxyprostaglandin dehydrogenase (HPGD dimer), in the presence of NAD+, can oxidise 17(S)-resolvin D1 (RvD1) to the novel metabolites 17(S)-oxo-RvD1 and 8-oxo-17(S)-RvD1. The 17(S)-oxo transformation effectively inactivates RvD1 activity whereas the 8-oxo metabolite retains most of its RvD1 activity (Sun et al. 2007). The epimeric 17(R) aspirin-triggered form (AT-RvD1) was also found to be able to resist rapid inactivation.
Where:
  17(S)-oxo-RvD1, 8-oxo-17(S)-RvD1 = any of 17(S)-oxo-RvD1, 8-oxo-17(S)-RvD1
  17(S)-oxo-RvD1 = 17-oxoresolvin D1(1-)
  8-oxo-17(S)-RvD1 = 8-oxoresolvin D1(1-)
  HPGD dimer = complex of 2 HPGD
PMID: 17244615

Step 6. Hydroperoxy reductase reduces 7(S)-Hp-17(S)-HDHA to RvD5
Inputs: XH2 + 7(S)-Hp-17(S)-HDHA
Outputs: oxidised acceptor + RvD5
Takes place in: cytosol
Enzyme or catalyst: Hydroperoxy reductase, oxidoreductase activity (EC 1)
An unknown hydroperoxy reductase mediates the reduction of 7(S)-hydroperoxy-17(S)-hydroxydocosahexaenoic acid (7(S)-Hp-17(S)-HDHA) to 7(S),17(S)-dihydroxydocosahexaenoic acid (AT-RvD5) (Serhan et al. 2002).
Where:
  RvD5 = resolvin D5(1-)
PMID: 12391014
Followed by: step 11

Step 7. ALOX5 oxidises 17(S)-HDHA to 4(S)-Hp-17(S)-HDHA
Inputs: 17(S)-HDHA + O2
Outputs: 4(S)-Hp-17(S)-HDHA
Takes place in: cytosol
Enzyme or catalyst: ALOX5(1-674), oxidoreductase activity, acting on single donors with incorporation of molecular oxygen (EC 1.13)
Lipoxygenase 5 (ALOX5) can oxidise 17(S)-hydroxydocosahexaenoic acid (17(S)-HDHA) into two hydroperoxy intermediates in human polymorphonuclear leukocytes (PMNs) (Serhan et al. 2002). The formation of 4(S)-hydroperoxy-17(S)-hydroxydocosahexaenoic acid (4(S)-Hp-17(S)-HDHA) is decribed here.
Where:
  4(S)-Hp-17(S)-HDHA = 4(S)-hydroperoxy-17(S)-hydroxydocosahexaenoic acid
PMID: 12391014
Followed by: step 8, step 10

Step 8. ALOX5 dehydrogenates 4(S)-Hp-17(S)-HDHA to 4S(5)-epoxy-17(S)-HDHA
Inputs: 4(S)-Hp-17(S)-HDHA + NADP+
Outputs: NADPH + 4S(5)-epoxy-17(S)-HDHA
Takes place in: cytosol
Enzyme or catalyst: ALOX5(1-674), oxidoreductase activity, acting on single donors with incorporation of molecular oxygen (EC 1.13)
5-lipoxygenase (ALOX5) possesses dual lipoxygenase activity (Shimizu et al. 1984). In polymorphonuclear (PMN) cells, ALOX5 can epoxygenate (via dehydration) 4(S)-hydroperoxy-17(S)-hydroxydocosahexaenoic acid (4(S)-Hp-17(S)-HDHA) to form 4S(5)-epoxy-17(S)-hydroxydocosahexaenoic acid (4S(5)-epoxy-17(S)-HDHA (Serhan et al. 2002).
Where:
  4S(5)-epoxy-17(S)-HDHA = 4S(5)-epoxy-17(S)-hydroxydocosahexaenoic acid
PMID: 12391014, 6322165
Followed by: step 9

Step 9. LTA4H:Zn2+ hydrolyses 4S(5)-epoxy-17(S)-HDHA to RvD3 or RvD4
Inputs: 4S(5)-epoxy-17(S)-HDHA + H2O
Outputs: RvD3, RvD4
Takes place in: cytosol
Enzyme or catalyst: LTA4H:Zn2+, epoxide hydrolase activity (EC 3.3.2.10)
Leukotriene A4 hydrolase (LTA4H) is a monomeric, soluble enzyme that uses a Zn2+ cofactor to catalyse the hydrolysis of the allylic epoxide leukotriene A4 (LTA4) (McGee & Fitzpatrick 1985). LTA4H can also catalyse the hydrolysis of 4S(5)-epoxy-17(S)-hydroxydocosahexaenoic acid (4S(5)-epoxy-17(S)-HDHA) to the trihydroxydocosahexaenoic acids 4(S), 11(R), 17(S)-triHDHA and 4(S), 5(R), 17(S)-triHDHA (RvD3 and RvD4 respectively) (Dalli et al. 2013, Serhan et al. 2002, Winkler et al. 2013, 2016). The D-resolvins are anti-inflammatory, pro-resolving, and non-phlogistic (that is, they mediate the clearance of leukocytes without eliciting an inflammatory response) (Serhan et al. 2008).
Where:
  RvD3, RvD4 = any of RvD3, RvD4
  RvD3 = resolvin D3
  RvD4 = resolvin D4
PMID: 26743932, 28980694, 18437155, 23438748, 2995393
Followed by: step 11

Step 10. Hydroperoxy reductase reduces 4(S)-Hp-17(S)-HDHA to RvD6
Inputs: 4(S)-Hp-17(S)-HDHA + XH2
Outputs: oxidised acceptor + RvD6
Takes place in: cytosol
Enzyme or catalyst: Hydroperoxy reductase, oxidoreductase activity (EC 1)
An unknown hydroperoxy reductase mediates the reduction of 4(S)-hydroperoxy-17(S)-hydroxydocosahexaenoic acid (4(S)-Hp-17(S)-HDHA) to 4(S),17(S)-dihydroxydocosahexaenoic acid (AT-RvD6) (Serhan et al. 2002).
Where:
  RvD6 = resolvin D6
PMID: 12391014
Followed by: step 11

Step 11. RvD1-6 translocate from cytosol to extracellular region
Inputs: RvD1-6 [cytosol]
Outputs: RvD1-6 [extracellular region]
To produce their pro-resolving effects, 17(S)-RvD1-6 are released into the exudate of local inflammation sites (Serhan et al. 2000). The mechanism of translocation is unknown.
Where:
  RvD1-6 = any of RvD1, RvD2, RvD3, RvD4, RvD5, RvD6
PMID: 11034610

Participating genes (4): ALOX5, GPX4, HPGD, LTA4H

Name of the pathway: Biosynthesis of D-series resolvins
Reactome R-HSA-9018676; GO: long-chain fatty acid biosynthetic process (GO:0042759)

Parent pathway: Biosynthesis of DHA-derived SPMs

The D-series resolvins (RvD1-6) are biosynthesised from the precursor ω-3 fatty acid docosahexaenoic acid (DHA), either via aspirin-triggered cylcooxygenase catalysis (17(R) AT-RvDs) or via the lipoxygenase pathway (described here) forming the epimeric 17(S)-RvD1-6 resolvins (Serhan et al. 2014, Bannenberg & Serhan 2010).
PMID: 20708099, 25359497